Reaction: 3 PMF [side 1] + NADH [side 1] + H(+) [side 1] + 2-demethylmenaquinone-8 [side 1] = 3 PMF [side 2] + 2-demethylmenaquinol-8 [side 1] + NAD(+) [side 1]
Mass and charge balanced. Transport between compartments.
Compounds:
- PMF (MNXM01; mnx:PMF), H, charge 1, SMILES [H+]
- NADH (MNXM10; chebi:57945), C21H27N7O14P2, charge -2, SMILES NC(=O)C1=CN([C@@H]2O[C@H](COP(=O)([O-])OP(=O)([O-])OC[C@H]3O[C@@H](N4C=NC5=C4N=CN=C5N)[C@H](O)[C@@H]3O)[C@@H](O)[C@H]2O)C=CC1
- H(+) (MNXM1; mnx:PROTON), H, charge 1, SMILES [H+]
- 2-demethylmenaquinone-8 (MNXM2178; chebi:48455), C50H70O2, charge 0, SMILES CC(C)=CCC/C(C)=C/CC/C(C)=C/CC/C(C)=C/CC/C(C)=C/CC/C(C)=C/CC/C(C)=C/CC/C(C)=C/CC1=CC(=O)C2=CC=CC=C2C1=O
- 2-demethylmenaquinol-8 (MNXM558; chebi:61873), C50H72O2, charge 0, SMILES CC(C)=CCC/C(C)=C/CC/C(C)=C/CC/C(C)=C/CC/C(C)=C/CC/C(C)=C/CC/C(C)=C/CC/C(C)=C/CC1=CC(O)=C2C=CC=CC2=C1O
- NAD(+) (MNXM8; chebi:57540), C21H26N7O14P2, charge -1, SMILES NC(=O)C1=CC=C[N+]([C@@H]2O[C@H](COP(=O)([O-])OP(=O)([O-])OC[C@H]3O[C@@H](N4C=NC5=C4N=CN=C5N)[C@H](O)[C@@H]3O)[C@@H](O)[C@H]2O)=C1

The same reaction in each source database:
- BiGG: 2-Demethylmenaquinol 8 [cytosol] + Nicotinamide adenine dinucleotide [cytosol] + 3 H+ [periplasm] = 2-Demethylmenaquinone 8 [cytosol] + 4 H+ [cytosol] + Nicotinamide adenine dinucleotide - reduced [cytosol]
- ModelSEED: NADH [inside] + 4 H+ [inside] + 2-Demethylmenaquinone 8 [inside] = NAD [inside] + 3 H+ [outside] + 2-Demethylmenaquinol 8 [inside]

Names: NADH dehydrogenase (demethylmenaquinone-8 & 3 protons) (periplasm); NADH dehydrogenase (demethylmenaquinone-8 & 3 protons); NADH18pp; NADH23
EC numbers: 1.6.5.3 (Transferred entry: 7.1.1.2)
Source identifiers: BiGG NADH18pp, ModelSEED rxn08974, ModelSEED rxn30498
MetaNetX MNXR101866
